A compound

Properties
* Formula: C39H66N7O18P3S
* Exact mass: 1045.3398
* Mol weight: 1045.97

Reactions
* Linoleoyl-CoA + [Reduced NADPH---hemoprotein reductase] + Oxygen <=> this compound + [Oxidized NADPH---hemoprotein reductase] + H2O (R11000, EC 1.14.14.129, 1.14.13.204)

The compound described above: 18-Hydroxylinoleoyl-CoA
KEGG compound C21006

Cross-references
* PubChem: 254741464
